Syt14, synaptotagmin XIV (Mus musculus)
=======================================

Lipid-related gene in the LIPID MAPS Proteome Database (LMP000317). Gene ID 329324. UniProt Q8BL96.

Synonyms: B230320I09Rik; sytXIV
Alternate names: synaptotagmin-14
Map Location: 1 H6 1
Summary: This gene encodes a member of the synaptotagmin family. The encoded protein may be involved in membrane trafficking. Disruption of a similar gene in human has been associated with autosomal recessive spinocerebellar ataxia. Alternative splicing results in multiple transcript variants. [provided by RefSeq, Aug 2014]
Function: May be involved in the trafficking and exocytosis of secretory vesicles in non-neuronal tissues. Is Ca(2+)-independent.
Similarity: Belongs to the synaptotagmin family. {ECO:0000305}.
Similarity: Contains 2 C2 domains. {ECO:0000255 PROSITE- ProRule:PRU00041}.
Subcellular Location: Membrane {ECO:0000305}; Single-pass type III membrane protein {ECO:0000305}.
Subunit: Homodimer. Can also form heterodimers (By similarity). {ECO:0000250}.
Tissue Specificity: Expressed in heart and testis. Expressed in brain (especially in the cerebellum). {ECO:0000269 PubMed:12801916, ECO:0000269 PubMed:21835308}.
GO function: phospholipid binding (IDA); protein heterodimerization activity (IPI); protein homodimerization activity (IDA)
GO component: integral component of membrane (ISS)
Domains: C2 domain; Synaptotagmin-14